One subsystem of Casini2022 - Methanothermobacter marburgensis Marburg (BioModels MODEL2211290003), a genome-scale metabolic model of Methanothermobacter marburgensis str. Marburg: 3 reactions and 3 genes.

reaction | equation | compartment | EC | gene rule | PMID
serA: Phosphoglycerate dehydrogenase | 3-Phospho-D-glycerate, 3-Phosphoglycerate + NAD+ ⇌ 3-Phosphohydroxypyruvate, Phosphohydroxypyruvic acid + Intracellular proton, H+_c + NADH | cytosol | 1.1.1.95 | ISG34_06695 | -
AspAT: Phosphoserine transaminase, or aspartate transaminase, | 3-Phosphohydroxypyruvate, Phosphohydroxypyruvic acid + L-Glutamate ⇌ 2-Oxoglutarate + O-Phospho-L-serine, Phosphoserine, 3-phospho-L-serine | cytosol | 2.6.1.52 | ISG34_00930 | -
Phosphoserine phosphatase (L-serine) | H2O + O-Phospho-L-serine, Phosphoserine, 3-phospho-L-serine ⇌ Phosphate + L-Serine | cytosol | 3.1.3.3 | ISG34_01050 | -

Genes: ISG34_06695, ISG34_00930, ISG34_01050

Subsystem: Amino Acids (Serine)